ARHGAP5 (Homo sapiens): relations recorded in PhosphoSitePlus

ARHGAP5 has its phosphorylation controlled by INSR [PMID 12705864]; PTK6 [PMID 10713673, 18180459, 18829532, 19534553, 20007894, 20090780 and 6 more]; SRC [PMID 10713673, 18180459, 18829532, 19534553, 20007894, 20090780 and 6 more].